Phc1: innate immunity interactions
Curated in InnateDB. Organism: Mus musculus.

- Phc1 interacts with Hoxb8 (physical association; Hoxb8 dna). chromatin immunoprecipitation assay, embryo, PMID 16024804
- Phc1 interacts with Phc2 (physical association). affinity chromatography technology, PMID 16024804; anti bait coimmunoprecipitation, embryo, PMID 16024804